Caption: (A) Biosynthetic gene cluster and (B) proposed biosynthetic pathway of dehydrofosmidomycin. (C) Proposed mechanism for DfmD catalyzed desaturation and C–C bond formation
Paper: Discovery
of Noncanonical Iron and 2-Oxoglutarate
Dependent Enzymes Involved in C–C and C–N Bond Formation
in Biosynthetic Pathways. Yaoyao Shen, et al. ACS Bio Med Chem Au. 2025 Apr 16;5(2). PMC12006828, F12
Pathway figure: Biosynthetic gene cluster and (B) proposed biosynthetic pathway of dehydrofosmidomycin
